Reaction: sn-glycerol 3-phosphate (MNXM66) + generic acyl-acp for triacylglycerols (MNXM8642) = 1-Acyl-sn-glycerol 3-phosphate (MNXM728511) + ACP (MNXM740696)
Not balanced or not checked.
Compounds:
- sn-glycerol 3-phosphate (MNXM66; chebi:57597), C3H7O6P, charge -2, SMILES O=P([O-])([O-])OC[C@H](O)CO
- generic acyl-acp for triacylglycerols (MNXM8642; seedM:cpd16597)
- 1-Acyl-sn-glycerol 3-phosphate (MNXM728511; seedM:cpd00517), C4H6O7P*, charge -2, SMILES [*]C(=O)OC[C@@H](O)COP(=O)([O-])[O-]
- ACP (MNXM740696; seedM:cpd11493)

The same reaction in each source database:
- ModelSEED: Glycerol-3-phosphate + generic acyl-acp for triacylglycerols = 1-Acyl-sn-glycerol 3-phosphate + ACP

Names: glycerol-3-phosphate acyltransferase; GLYCEROL-3-P-ACYLTRANSFER-TAG-RXN

Source identifiers: ModelSEED rxn12346
MetaNetX MNXR136922
